Quinalphos
KEGG compound C11030

Properties
  Formula: C12H15N2O3PS
  Exact mass: 298.0541
  Mol weight: 298.30

Classification
  Pesticides > Pesticides > Insecticides > Organophosphorus insecticides

Cross-references
  CAS: 13593-03-8
  PubChem: 13213
  PDB-CCD: WYN[PDBj]
  NIKKAJI: J8.128K
